Organism: Homo sapiens
Source: Matrisome, subclass

Members (600):
A0PK19, A2A2V4, A6NEM2, A6NFB4, A6NIT4, A6XGL2, A8K0G1, A8MQ10, A8MRB1, A8MVH1, A8MX17, A9UJN9, A9UJP0, AMH, ANGPT1, ANGPT2, ANGPT4, ANGPTL1, ANGPTL2, ANGPTL3, ANGPTL4, ANGPTL5, ANGPTL6, ANGPTL7, AREG, ARTN, B1A4G9, B1A4H2, B1A4H9, B1AH90, B1AJW0, B1AJZ6, B1AKZ9, B1AL00, B1AMP1, B1B1H9, B4DJU5, B4DNQ5, B4DNV3, B4DTQ9, B4E3A5, B5MC14, B5MC21, B5MC70, B5MCC8, B5MCF4, B5MCX1, B5MCZ3, B7Z1E3, B7Z6F4
B7ZW27, B8A595, B8A597, B8A598, BDNF, BMP10, BMP15, BMP2, BMP3, BMP4, BMP5, BMP6, BMP7, BMP8A, BMP8B, BRINP2, BRINP3, BTC, C0H5Y4, C1QTNF9B, C9J3H3, C9J4T6, C9J511, C9J5B0, C9J5G4, C9J681, C9J6G4, C9J8I8, C9JC48, C9JCI2, C9JDC5, C9JDP4, C9JDZ7, C9JEN8, C9JF68, C9JFN2, C9JHA4, C9JIN3, C9JMJ2, C9JMK5, C9JNR5, C9JQP9, C9JR52, C9JS80, C9JSC2, C9JTH1, C9JUI2, C9JUK8, C9JUP6, C9JVK0
C9JWV2, C9JYE7, C9WSJ3, CBLN1, CBLN2, CBLN3, CBLN4, CCBE1, CCL1, CCL11, CCL13, CCL14, CCL15, CCL16, CCL17, CCL18, CCL19, CCL2, CCL20, CCL21, CCL22, CCL23, CCL24, CCL25, CCL26, CCL27, CCL28, CCL3, CCL3L1, CCL4, CCL4L1, CCL5, CCL7, CCL8, CFC1, CFC1B, CHRD, CHRDL1, CHRDL2, CLCF1, CNTF, CRHBP, CRIPTO, CRLF1, CRLF3, CRNN, CSF1, CSF2, CSF3, CSH1
CSH2, CSHL1, CTF1, CX3CL1, CXCL1, CXCL10, CXCL11, CXCL12, CXCL13, CXCL14, CXCL2, CXCL3, CXCL5, CXCL6, CXCL8, CXCL9, D6RA95, D6RAR4, D6RC73, D6RF92, D6RF94, D6RFX5, D6RG33, D6RHH7, D9ZHQ3, D9ZHQ6, D9ZHQ7, D9ZHQ8, DHH, E5RFF4, E5RHP6, E5RHQ1, E5RIG8, E7ENE1, E7EPC3, E7EPT6, E7ER64, E7ERK4, E7ESX1, E7ETP6, E7EVQ3, E9PFM6, E9PGR3, E9PH60, E9PIK2, E9PJA2, E9PJI7, E9PKF7, E9PKP4, E9PLG3
E9PLM6, E9PMP3, E9PN22, E9PPJ5, E9PQ08, EBI3, EDA, EGF, EGFL6, EGFL7, EGFL8, EPGN, EPO, EREG, F5GYM2, F5GZG7, F5GZS7, F5H034, F5H1T8, F5H364, F5H7Q6, F5H8A3, F8VNR3, F8VU09, F8W6L1, F8WA74, F8WB84, F8WDR1, F8WEH4, FASLG, FGF1, FGF10, FGF11, FGF12, FGF13, FGF14, FGF16, FGF17, FGF18, FGF19, FGF2, FGF20, FGF21, FGF22, FGF23, FGF3, FGF4, FGF5, FGF6, FGF7
FGF8, FGF9, FGFBP1, FGFBP2, FGFBP3, FLG, FLG2, FLT3LG, FRZB, FST, FSTL1, FSTL3, G3V2Q2, G3V2Y8, G3XA84, G3XAK1, GDF1, GDF10, GDF11, GDF15, GDF2, GDF3, GDF5, GDF6, GDF7, GDF9, GDNF, GH1, GH2, H0Y4B5, H0Y4Y9, H0Y663, H0Y6H4, H0Y6S5, H0Y8Q5, H0Y9E2, H0Y9N2, H0YA75, H0YAF9, H0YAT9, H0YBA3, H0YBI8, H0YBZ0, H0YCP0, H0YCU0, H0YD28, H0YD37, H0YDC2, H0YDN3, H0YDT1
H0YEB3, H0YEI5, H0YFK7, H0YGB6, H0YGZ9, H0YI30, H0YKB7, H0YKQ4, H0YLB1, H0YLH9, H0YLL1, H0YLW3, H0YM39, H0YM53, H0YMP9, H0YNE7, H3BLW8, H3BM13, H3BN12, H3BP63, H3BQD0, H3BR81, H3BSR6, H3BT15, H3BV86, H7BY18, H7BYW6, H7BZB8, H7C0E4, H7C0F8, H7C1C4, H7C1F5, H7C246, H7C3R7, H7C4M8, H7C4W4, H7C557, H7C5B3, H7C5B6, H7C5N9, HBEGF, HCFC1, HCFC2, HGF, HGFAC, HHIP, HRNR, I3L0L8, I3L4N4, IFNA10
IFNA13, IFNA14, IFNA16, IFNA17, IFNA2, IFNA21, IFNA4, IFNA5, IFNA6, IFNA7, IFNA8, IFNB1, IFNE, IFNG, IFNK, IFNW1, IGF1, IGF2, IHH, IL10, IL11, IL12A, IL12B, IL13, IL15, IL16, IL17A, IL17B, IL17C, IL17D, IL17F, IL18, IL19, IL1A, IL1B, IL1F10, IL1RN, IL2, IL20, IL22, IL23A, IL24, IL25, IL26, IL3, IL34, IL36A, IL36B, IL36G, IL36RN
IL37, IL4, IL5, IL6, IL7, IL9, INHA, INHBA, INHBB, INHBC, INHBE, INS, INS-IGF2, INSL3, INSL5, INSL6, ISM1, ISM2, J3KN71, J3KPA4, J3KRT7, J3KST0, J3KST8, J3KTH8, J3QLQ9, J3QLS9, J3QQT3, J3QRA1, J3QRD4, J3QRX2, J3QS23, K7EJ28, K7EKF6, K7ELB9, K7EM71, K7ESD5, KITLG, LEFTY1, LEFTY2, LEP, LIF, LTA, LTB, M0QXI0, M0QXQ3, M0QYK2, M0QYM9, M0QZ51, M0QZL2, M0QZL6
M0QZQ0, M0R0N8, M0R0Q0, M0R0X2, M0R2K0, M0R2X8, M0R369, M0R3A2, M0R3A6, MDK, MEGF10, MEGF11, MEGF6, MEGF8, MEGF9, MST1, MST1L, MSTN, NGF, NODAL, NRG1, NRG2, NRG3, NRG4, NRTN, NTF3, NTF4, O60371, OSM, PDGFA, PDGFB, PDGFC, PDGFD, PF4, PF4V1, PGF, PIK3IP1, PPBP, PRL, PSPN, PTN, Q0P6N6, Q13429, Q5FBY3, Q5FBY6, Q5JP22, Q5RHS7, Q5T7Y4, Q5T7Y5, Q5T7Y6
Q5TEH8, Q5VZ73, Q5VZ75, Q6WN33, Q6ZSL4, Q7M4M2, Q7Z663, Q7Z7Q8, Q8N4W3, R4GMQ3, R4GMT3, R4GN49, R4GN98, R4GNI6, RPTN, S100A1, S100A10, S100A11, S100A12, S100A13, S100A14, S100A16, S100A2, S100A3, S100A4, S100A5, S100A6, S100A7, S100A7A, S100A7L2, S100A8, S100A9, S100B, S100G, S100P, S100Z, S4R384, S4R442, SCUBE1, SCUBE2, SCUBE3, SFRP1, SFRP2, SFRP4, SFRP5, SHH, TCHH, TCHHL1, TGFA, TGFB1
TGFB2, TGFB3, THPO, TNF, TNFSF10, TNFSF11, TNFSF12, TNFSF13, TNFSF13B, TNFSF14, TNFSF15, TNFSF18, TNFSF4, TNFSF8, TNFSF9, TPO, U3KPW9, V9GYF1, VEGFA, VEGFB, VEGFC, VEGFD, VWC2, VWC2L, WFIKKN1, WFIKKN2, WIF1, WNT1, WNT10A, WNT10B, WNT11, WNT16, WNT2, WNT2B, WNT3, WNT3A, WNT4, WNT5A, WNT5B, WNT6, WNT7A, WNT7B, WNT8A, WNT8B, WNT9A, WNT9B, X6R8I9, XCL1, XCL2, ZFP91

Category: Secreted Factors